Pathway figure: PFSE protects HG-mediated mesangial cell damage via NADPH oxidase and AMPK signaling regulation
Paper: Perilla frutescens Sprout Extract Protect Renal Mesangial Cell Dysfunction against High Glucose by Modulating AMPK and NADPH Oxidase Signaling. Ha-Rim Kim, et al. Nutrients. 2019 Feb;11(2):356. PMC6413074, F5
Text mining of the figure suggests these Homo sapiens genes: PRKAG3, PRKAG2, PRKAB1, PRKAA2, NOX4, PRKAA1, PRKAG1, CYBB, PRKAB2

Caption: PFSE protects HG-mediated mesangial cell damage via NADPH oxidase and AMPK signaling regulation. High glucose stimulates NADPH oxidases activation and reduces AMPK activity in mesangial cells. Upon activation, NADPH oxidase leads to a ROS increase, endogenous antioxidant’s reduction, and stimulate mesangial cell damage. PFSE may protect against HG-induced proliferation, hypertrophy, and ECM protein accumulation by inhibiting this pathway.
